4-tosylcyclonovobiocic acid
organism not stated, Comparative Toxicogenomics Database, MeSH C535075

Effects on cell and tissue processes:
- 4-tosylcyclonovobiocic acid results in increased apoptotic process, in Cell Line, Tumor (PMID 19118525)
- 4-tosylcyclonovobiocic acid results in decreased cell cycle, in Cell Line, Tumor (PMID 19118525)
